Category: CAP and C-type lectin domain containing
Organism: Homo sapiens
Source: HGNC, mainclass

Members (3):
CLEC18A, CLEC18B, CLEC18C